ZNF230-DT (Homo sapiens): relations recorded in Comparative Toxicogenomics Database

ZNF230-DT is affected by 17beta-estradiol [PMID 31614463]; acrylamide [PMID 32763439].